Organism: Saccharomyces cerevisiae (strain ATCC 204508 / S288c) (Baker's yeast)

Sub-pathway: UMP from uridine
Step 1 of 1: Putative uridine kinase DAS2, gene DAS2 (YDR020C), UniProt Q12084, EC 2.7.1.48
  uridine + ATP = UMP + ADP + H(+) [RHEA:16825]
  cytidine + ATP = CMP + ADP + H(+) [RHEA:24674]
  Location: Cytoplasm. Nucleus
  Function: Putative uridine kinase identified in a screen for mutants with increased levels of rDNA transcription.
Step 1 of 1: Uridine kinase, gene URK1 (YNR012W), UniProt P27515, EC 2.7.1.48
  uridine + ATP => UMP + ADP + H(+) [RHEA:16825] PMID:2169608
  cytidine + ATP => CMP + ADP + H(+) [RHEA:24674] PMID:10501935
  Location: Cytoplasm. Nucleus
  Evidence for the pathway: curator inference (PMID:2169608)

Sub-pathway: uracil from cytosine
Step 1 of 1: Cytosine deaminase, gene FCY1 (YPR062W), UniProt Q12178, EC 3.5.4.1
  cytosine + H2O + H(+) = uracil + NH4(+) [RHEA:20605] PMID:9000374
  Cofactors: Zn(2+)
  Location: Cytoplasm. Nucleus
  Evidence for the pathway: experimental (PMID:10501935)

Sub-pathway: UMP from uracil
Step 1 of 1: Uracil phosphoribosyltransferase, gene FUR1 (YHR128W), UniProt P18562, EC 2.4.2.9
  5-phospho-alpha-D-ribose 1-diphosphate + uracil => UMP + diphosphate [RHEA:13017] PMID:1913872, PMID:2189783
  Cofactors: Mg(2+)
  Regulation: Allosterically activated by GTP.
  Function: Catalyzes the conversion of uracil and 5-phospho-alpha-D-ribose 1-diphosphate (PRPP) to UMP and diphosphate in the pyrimidine salvage pathway.
  Evidence for the pathway: curator inference (PMID:2189783)

Pathway: UMP biosynthesis via salvage pathway (pyrimidine metabolism) in Saccharomyces cerevisiae (strain ATCC 204508 / S288c) (Baker's yeast).
